Organism: Mus musculus
Source: CORUM
Purification: surface plasmon resonance
Reference: PMID 8940013

Subunits (3):
- Egfr (epidermal growth factor receptor): Epidermal growth factor receptor 
- Grb2 (growth factor receptor bound protein 2): Growth factor receptor-bound protein 2
- Sos1 (SOS Ras/Rac guanine nucleotide exchange factor 1): Son of sevenless like-protein 1 

Complex: Egfr-Grb2-mSos1 complex, EGF stimulated
The authors analysed the binding of Grb2-mSos1 to different phosphopeptides Shc pYVNV, EGFR1068, IR-PEP. Shc pYVNV showed the highest affinity.
Functions: G-protein coupled receptor signaling pathway; epidermal growth factor receptor signaling pathway
